Carindacillin (INN)
KEGG drug D07621
Also called: Carbenicillin indanyl

## Properties
* Formula: C26H26N2O6S
* Exact mass: 494.1512
* Mol weight: 494.56

## Efficacy
* Antibacterial, Cell wall biosynthesis inhibitor

## Targets
* penicillin binding protein

## Pathways of the targets
* Peptidoglycan biosynthesis (ko00550)

## Interactions
* Drug interaction

## Class
* Antibacterial
* DG01710  beta-Lactam antibiotic
* DG01713  Penicillin skeleton group
* DG01480  Penicillin
* DG01780  Extended spectrum penicillin

## Classification
* Anatomical Therapeutic Chemical (ATC) classification > J ANTIINFECTIVES FOR SYSTEMIC USE > J01 ANTIBACTERIALS FOR SYSTEMIC USE > J01C BETA-LACTAM ANTIBACTERIALS, PENICILLINS > J01CA Penicillins with extended spectrum > J01CA05 Carindacillin
* Drug groups > Antibacterial > DG01710  beta-Lactam antibiotic > DG01713  Penicillin skeleton group > DG01480  Penicillin > DG00521  Carindacillin
* Drug groups > Antibacterial > DG01780  Extended spectrum penicillin > DG00521  Carindacillin
* Antimicrobials > Antibacterials > Cell wall biosynthesis inhibitor, beta-lactam > Extended spectrum penicillin

## Comment
* ATC code: J01CA05
* Chemical structure group: DG00521

## Cross-references
* CAS: 35531-88-5
* PubChem: 51091929
* ChEBI: 52015
* LigandBox: D07621
* J-GLOBAL: J17.439D
